Organism: Rhizobium leguminosarum bv. trifolii (strain WSM2304)

Sub-pathway: dimethylallyl diphosphate from (2E)-4-hydroxy-3-methylbutenyl diphosphate
Step 1 of 1: 4-hydroxy-3-methylbut-2-enyl diphosphate reductase, gene ispH (Rleg2_0611), UniProt B5ZSV9, EC 1.17.7.4
  isopentenyl diphosphate + 2 oxidized [2Fe-2S]-[ferredoxin] + H2O = (2E)-4-hydroxy-3-methylbut-2-enyl diphosphate + 2 reduced [2Fe-2S]-[ferredoxin] + 2 H(+) [RHEA:24488]
  dimethylallyl diphosphate + 2 oxidized [2Fe-2S]-[ferredoxin] + H2O = (2E)-4-hydroxy-3-methylbut-2-enyl diphosphate + 2 reduced [2Fe-2S]-[ferredoxin] + 2 H(+) [RHEA:24825]
  Cofactors: [4Fe-4S] cluster
  Function: Catalyzes the conversion of 1-hydroxy-2-methyl-2-(E)-butenyl 4-diphosphate (HMBPP) into a mixture of isopentenyl diphosphate (IPP) and dimethylallyl diphosphate (DMAPP). Acts in the terminal step of the DOXP/MEP pathway for isoprenoid precursor biosynthesis.
  Evidence for the pathway: by sequence model

Pathway: dimethylallyl diphosphate biosynthesis (isoprenoid biosynthesis) in Rhizobium leguminosarum bv. trifolii (strain WSM2304).
